Aromatic-amino-acid-esters (cpd22397) in ModelSEED biochemistry

Synonyms: an ester of aromatic amino acids

MetaCyc Aromatic-amino-acid-esters

Consumed in:
- Aromatic-amino-acid-esters <=> 2 Aromatic-Amino-Acids (rxn25093, EC 3.4.21.111)
- H2O + Aromatic-amino-acid-esters <=> 2 Aromatic-Amino-Acids (rxn43733, EC 3.4.21.111)